Pathway: CTP biosynthesis via salvage pathway
Organism: Mus musculus (Mouse)

Class: Pyrimidine metabolism

Sub-pathway: CTP from cytidine
Step 1 of 3: Uridine-cytidine kinase 1, gene Uck1, UniProt P52623, EC 2.7.1.48
  uridine + ATP = UMP + ADP + H(+) [RHEA:16825] PMID:8951040
  cytidine + ATP = CMP + ADP + H(+) [RHEA:24674]
  Evidence for the pathway: by similarity
Step 1 of 3: Uridine-cytidine kinase 2, gene Uck2, UniProt Q99PM9, EC 2.7.1.48
  uridine + ATP = UMP + ADP + H(+) [RHEA:16825]
  cytidine + ATP = CMP + ADP + H(+) [RHEA:24674]
  Function: Phosphorylates uridine and cytidine to uridine monophosphate and cytidine monophosphate. Does not phosphorylate deoxyribonucleosides or purine ribonucleosides. Can use ATP or GTP as a phosphate donor.
  Evidence for the pathway: by similarity
Step 1 of 3: Uridine-cytidine kinase-like 1, gene Uckl1, UniProt Q91YL3, EC 2.7.1.48
  uridine + ATP = UMP + ADP + H(+) [RHEA:16825]
  cytidine + ATP = CMP + ADP + H(+) [RHEA:24674]
  Location: Cytoplasm. Nucleus
  Function: Phosphorylates uridine and cytidine to uridine monophosphate and cytidine monophosphate.
  Evidence for the pathway: by similarity
